One subsystem of Koduru2022 - Lactococcus lactis subsp. cremoris NZ9000 (BioModels MODEL2210190009), a genome-scale metabolic model of Lactococcus cremoris subsp. cremoris NZ9000: 17 reactions and 13 genes.

- dTDP 6 deoxy L mannose + 4 H2O + 2 UDPglucose + UDPgalactose ⇌ Polysaccharide units Lactis specific + dTDP + 5 H + 2 UDP + UMP in the cytoplasm. CPS synthase complex LLA specific, encoded by COBRAProtein142 [LLNZ_RS01145].
- CTP + H + 0.01 phosphatidic acid Lactis specific ⇌ 0.01 CDPdiacylglycerol lactis specific + Diphosphate in the cytoplasm. CDP Diacylglycerol synthetase Lactis specific (EC 2.7.7.41), encoded by COBRAProtein171 [LLNZ_RS12090].
- 0.01 1 Acyl sn glycerol 3 phosphate lactis specific + CTP + H ⇌ 0.01 CDPmonoacylglycerol lactis specific + Diphosphate in the cytoplasm. CDP-acylglycerol synthetase (EC 2.7.7.41), encoded by COBRAProtein171 [LLNZ_RS12090].
- H2O + 0.01 Phosphatidylglycerophosphate lactis specific → 0.01 Phospatidylglycerol Lactis specific + Phosphate in the cytoplasm. Phosphatidylglycerol phosphate phosphatase Lactis specific (EC 3.1.3.27), no gene assigned.
- 0.02 Phospatidylglycerol Lactis specific ⇌ 0.01 Cardiolipin lactis specific + Glycerol in the cytoplasm. Cardiolipin Synthase lactis specific (EC 2.7.8.41), encoded by COBRAProtein138 [LLNZ_RS07830].
- ATP + Glycerol → ADP + sn Glycerol 3 phosphate + H in the cytoplasm. glycerol kinase (EC 2.7.1.30), encoded by COBRAProtein286 [LLNZ_RS05350] or COBRAProtein287 [LLNZ_RS05595].
- CTP + sn Glycerol 3 phosphate + H → CDPglycerol + Diphosphate in the cytoplasm. glycerol 3 phosphate cytidylyltransferase (EC 2.7.7.39), encoded by COBRAProtein238 [LLNZ_RS08085].
- sn Glycerol 3 phosphate + NAD+ ⇌ Dihydroxyacetone_phosphate + H + Nicotinamide adenine dinucleotide reduced in the cytoplasm. glycerol 3 phosphate dehydrogenase NAD (EC 1.1.1.94), encoded by COBRAProtein239 [LLNZ_RS05670].
- sn Glycerol 3 phosphate + NADP+ ⇌ Dihydroxyacetone_phosphate + H + Nicotinamide adenine dinucleotide phosphate reduced in the cytoplasm. glycerol 3 phosphate dehydrogenase NADP (EC 1.1.1.94), encoded by COBRAProtein239 [LLNZ_RS05670].
- FAD + sn Glycerol 3 phosphate ⇌ Dihydroxyacetone_phosphate + FADH2 in the cytoplasm. glycerol 3 phosphate dehydrogenase FAD (EC 1.1.99.5), encoded by COBRAProtein240 [LLNZ_RS05590].
- sn Glycerol 3 phosphate + Menaquinone_7 → Dihydroxyacetone_phosphate + Menaquinol_7 in the cytoplasm. glycerol 3 phosphate dehydrogenase menaquinone 7 (EC 1.1.99.5), encoded by COBRAProtein240 [LLNZ_RS05590].
- sn Glycerol 3 phosphate + O2 → Dihydroxyacetone_phosphate + Hydrogen_peroxide in the cytoplasm. glycerol 3-phosphate oxidase (EC 1.1.3.21), encoded by COBRAProtein240 [LLNZ_RS05590].
- Glycerol + NAD+ → Dihydroxyacetone + H + Nicotinamide adenine dinucleotide reduced in the cytoplasm. Glycerol dehydrogenase (EC 1.1.1.6), encoded by COBRAProtein608 [LLNZ_RS04835].
- 0.01 1 2 diacylglycerol lactis specific + UDPglucose → H + 0.01 monoglucosyl 1 2 diacylglycerol + UDP in the cytoplasm. UDP glucosyltransferase monoacylglycerol, encoded by COBRAProtein554 [LLNZ_RS04675].
- 0.01 monoglucosyl 1 2 diacylglycerol + UDPglucose → 0.01 diglucosyl 1 2 diacylglycerol + H + UDP in the cytoplasm. UDP glucosyltransferase diacylglycerol, encoded by COBRAProtein554 [LLNZ_RS04675].
- agpc_LLA + H2O ⇌ apg_LLA + sn Glycero 3 phosphocholine in the cytoplasm. Lysophospholipase, encoded by COBRAProtein600 [LLNZ_RS04785].
- sn Glycero 3 phosphocholine + H2O → Choline + sn Glycerol 3 phosphate + H in the cytoplasm. Glycerophosphodiester phosphodiesterase sn Glycero 3 phosphocholine (EC 3.1.4.46), encoded by COBRAProtein294 [LLNZ_RS11390] or COBRAProtein293 [LLNZ_RS00415].

Genes: COBRAProtein138, COBRAProtein142, COBRAProtein171, COBRAProtein238, COBRAProtein239, COBRAProtein240, COBRAProtein286, COBRAProtein287, COBRAProtein294, COBRAProtein293, COBRAProtein554, COBRAProtein600, COBRAProtein608

Subsystem: Glycerophospholipid metabolism